# Polycomb repressive complex 2.1, EZH2-RBBP4-PCL2-PALI1 variant
Organism: Homo sapiens
Complex Portal accession: CPX-2312
Also called: ESC/E(Z) complex; PRC2.1 complex

Histone-lysine N-methyltransferase which trimethylates Lys-10 (H3K9me3) and Lys-28 on histone H3 (H3K27me3) leading to transcriptional silencing of genes critical for development and stem cell differentiation. Also mediates mono and dimethylation of H3K27. PRC2 is preferably targeted to CpG islands in cells. EZH2, rather than EZH1, appears to be the main PRC2 methyltransferase and is responsible for the deposition of most H3K27me3 marks. MTF2 regulates the transcriptional networks during embryonic stem cell self-renewal and differentiation.

Properties: The core of PRC2 is organized into an upper catalytic lobe comprised of EZH1/2, EED, and the C-terminus of SUZ12, and a lower regulatory lobe containing RBBP4/7 and the N-terminus of SUZ12.

Gene Ontology: negative regulation of transcription by RNA polymerase II (GO:0000122); nucleus (GO:0005634); heterochromatin formation (GO:0031507); ESC/E(Z) complex (GO:0035098); histone methyltransferase activity (H3-K27 specific) (GO:0046976)

Components:
- EED (Polycomb protein EED, UniProt O75530), 1 copy
- RBBP4 (Histone-binding protein RBBP4, UniProt Q09028)
- SUZ12 (Polycomb protein SUZ12, UniProt Q15022)
- EZH2 (Histone-lysine N-methyltransferase EZH2, UniProt Q15910), 1 copy
- LCOR (Ligand-dependent corepressor, UniProt Q96JN0)
- MTF2 (Metal-response element-binding transcription factor 2, UniProt Q9Y483)

EC: 2.1.1.356
Rhea reactions: RHEA:60292
Reactome: R-HSA-5084089
PDB structures: 6U4Y, 7QJU, 5H25, 5WG6, 6LO2, 5H24, 5H15, 5H17, 5GSA, 5H14, 5H19
Evidence: biological system reconstruction evidence based on inference from background scientific knowledge used in manual assertion (ECO:0005547)
References: PMID 33514705, PMID 35800061